Organism: Bos taurus
Source: CORUM
Cell line: heart muscle
Purification: electron microscopy
Reference: PMID 16551638

Subunits (68):
- NDUFB8 (NADH:ubiquinone oxidoreductase subunit B8): NADH dehydrogenase [ubiquinone] 1 beta subcomplex subunit 8, mitochondrial
- UQCR10 (ubiquinol-cytochrome c reductase, complex III subunit X): Cytochrome b-c1 complex subunit 9
- CYC1 (cytochrome c1): Cytochrome c1, heme protein, mitochondrial
- NDUFA9 (NADH:ubiquinone oxidoreductase subunit A9): NADH dehydrogenase [ubiquinone] 1 alpha subcomplex subunit 9, mitochondrial
- MT-ND5: NADH-ubiquinone oxidoreductase chain 5
- ND6 (NADH dehydrogenase subunit 6): NADH-ubiquinone oxidoreductase chain 6
- NDUFV1 (NADH:ubiquinone oxidoreductase core subunit V1): NADH dehydrogenase [ubiquinone] flavoprotein 1, mitochondrial
- ND3 (NADH dehydrogenase subunit 3): NADH-ubiquinone oxidoreductase chain 3
- COX6C (cytochrome c oxidase subunit 6C): Cytochrome c oxidase subunit 6C
- NDUFS1 (NADH:ubiquinone oxidoreductase core subunit S1): NADH-ubiquinone oxidoreductase 75 kDa subunit, mitochondrial
- NDUFA1 (NADH:ubiquinone oxidoreductase subunit A1): NADH dehydrogenase [ubiquinone] 1 alpha subcomplex subunit 1
- COX7A2 (cytochrome c oxidase subunit 7A2): Cytochrome c oxidase subunit 7A2, mitochondrial
- NDUFB3 (NADH:ubiquinone oxidoreductase subunit B3): NADH dehydrogenase [ubiquinone] 1 beta subcomplex subunit 3
- COX6B1 (cytochrome c oxidase subunit 6B1): Cytochrome c oxidase subunit 6B1
- COX5A (cytochrome c oxidase subunit 5A): Cytochrome c oxidase subunit 5A, mitochondrial
- NDUFB1 (NADH:ubiquinone oxidoreductase subunit B1): NADH dehydrogenase [ubiquinone] 1 beta subcomplex subunit 1
- MT-ND1: NADH-ubiquinone oxidoreductase chain 1
- ND4L (NADH dehydrogenase subunit 4L): NADH-ubiquinone oxidoreductase chain 4L
- MT-CO3: Cytochrome c oxidase subunit 3
- NDUFC2 (NADH:ubiquinone oxidoreductase subunit C2): NADH dehydrogenase [ubiquinone] 1 subunit C2
- NDUFS4 (NADH:ubiquinone oxidoreductase subunit S4): NADH dehydrogenase [ubiquinone] iron-sulfur protein 4, mitochondrial
- CYTB (cytochrome b): Cytochrome b
- NDUFA10 (NADH:ubiquinone oxidoreductase subunit A10): NADH dehydrogenase [ubiquinone] 1 alpha subcomplex subunit 10, mitochondrial
- COX5B (cytochrome c oxidase subunit 5B): Cytochrome c oxidase subunit 5B, mitochondrial
- NDUFB11 (NADH:ubiquinone oxidoreductase subunit B11): NADH dehydrogenase [ubiquinone] 1 beta subcomplex subunit 11, mitochondrial
- UQCRC2 (ubiquinol-cytochrome c reductase core protein 2): Cytochrome b-c1 complex subunit 2, mitochondrial
- NDUFA11 (NADH:ubiquinone oxidoreductase subunit A11): NADH dehydrogenase [ubiquinone] 1 alpha subcomplex subunit 11
- UQCRH (ubiquinol-cytochrome c reductase hinge protein): Cytochrome b-c1 complex subunit 6, mitochondrial
- UQCRC1 (ubiquinol-cytochrome c reductase core protein 1): Cytochrome b-c1 complex subunit 1, mitochondrial
- NDUFA13 (NADH:ubiquinone oxidoreductase subunit A13): NADH dehydrogenase [ubiquinone] 1 alpha subcomplex subunit 13
- COXFA4 (cytochrome c oxidase associated subunit FA4): Cytochrome c oxidase subunit NDUFA4
- NDUFB7 (NADH:ubiquinone oxidoreductase subunit B7): NADH dehydrogenase [ubiquinone] 1 beta subcomplex subunit 7
- NDUFA3 (NADH:ubiquinone oxidoreductase subunit A3): NADH dehydrogenase [ubiquinone] 1 alpha subcomplex subunit 3
- NDUFA12 (NADH:ubiquinone oxidoreductase subunit A12): NADH dehydrogenase [ubiquinone] 1 alpha subcomplex subunit 12
- COX8B (cytochrome c oxidase subunit 8B): Cytochrome c oxidase subunit 8B, mitochondrial
- NDUFV2 (NADH:ubiquinone oxidoreductase core subunit V2): NADH dehydrogenase [ubiquinone] flavoprotein 2, mitochondrial
- NDUFB9 (NADH:ubiquinone oxidoreductase subunit B9): NADH dehydrogenase [ubiquinone] 1 beta subcomplex subunit 9
- NDUFA2 (NADH:ubiquinone oxidoreductase subunit A2): NADH dehydrogenase [ubiquinone] 1 alpha subcomplex subunit 2
- MT-CO1: Cytochrome c oxidase subunit 1
- NDUFA6 (NADH:ubiquinone oxidoreductase subunit A6): NADH dehydrogenase [ubiquinone] 1 alpha subcomplex subunit 6
- COX6A1 (cytochrome c oxidase subunit 6A1): Cytochrome c oxidase subunit 6A1, mitochondrial
- ND4 (NADH dehydrogenase subunit 4): NADH-ubiquinone oxidoreductase chain 4
- NDUFS8 (NADH:ubiquinone oxidoreductase core subunit S8): NADH dehydrogenase [ubiquinone] iron-sulfur protein 8, mitochondrial
- COX7B (cytochrome c oxidase subunit 7B): Cytochrome c oxidase subunit 7B, mitochondrial
- NDUFA7 (NADH:ubiquinone oxidoreductase subunit A7): NADH dehydrogenase [ubiquinone] 1 alpha subcomplex subunit 7
- NDUFA8 (NADH:ubiquinone oxidoreductase subunit A8): NADH dehydrogenase [ubiquinone] 1 alpha subcomplex subunit 8
- NDUFB5 (NADH:ubiquinone oxidoreductase subunit B5): NADH dehydrogenase [ubiquinone] 1 beta subcomplex subunit 5, mitochondrial
- ND2 (NADH dehydrogenase subunit 2): NADH-ubiquinone oxidoreductase chain 2
- NDUFB6 (NADH:ubiquinone oxidoreductase subunit B6): NADH dehydrogenase [ubiquinone] 1 beta subcomplex subunit 6
- NDUFS7 (NADH:ubiquinone oxidoreductase core subunit S7): NADH dehydrogenase [ubiquinone] iron-sulfur protein 7, mitochondrial
- NDUFS2 (NADH:ubiquinone oxidoreductase core subunit S2): NADH dehydrogenase [ubiquinone] iron-sulfur protein 2, mitochondrial
- UQCR11 (ubiquinol-cytochrome c reductase, complex III subunit XI): Cytochrome b-c1 complex subunit 10
- NDUFAB1 (NADH:ubiquinone oxidoreductase subunit AB1): Acyl carrier protein, mitochondrial
- NDUFA5 (NADH:ubiquinone oxidoreductase subunit A5): NADH dehydrogenase [ubiquinone] 1 alpha subcomplex subunit 5
- COX4I1 (cytochrome c oxidase subunit 4I1): Cytochrome c oxidase subunit 4 isoform 1, mitochondrial
- NDUFB4 (NADH:ubiquinone oxidoreductase subunit B4): NADH dehydrogenase [ubiquinone] 1 beta subcomplex subunit 4
- NDUFB10 (NADH:ubiquinone oxidoreductase subunit B10): NADH dehydrogenase [ubiquinone] 1 beta subcomplex subunit 10
- NDUFV3 (NADH:ubiquinone oxidoreductase subunit V3): NADH dehydrogenase [ubiquinone] flavoprotein 3, mitochondrial
- NDUFS6 (NADH:ubiquinone oxidoreductase subunit S6): NADH dehydrogenase [ubiquinone] iron-sulfur protein 6, mitochondrial
- NDUFB2 (NADH:ubiquinone oxidoreductase subunit B2): NADH dehydrogenase [ubiquinone] 1 beta subcomplex subunit 2, mitochondrial
- COX2 (cytochrome c oxidase subunit II): Cytochrome c oxidase subunit 2
- UQCRFS1 (ubiquinol-cytochrome c reductase, Rieske iron-sulfur polypeptide 1): Cytochrome b-c1 complex subunit Rieske, mitochondrial
- NDUFC1 (NADH:ubiquinone oxidoreductase subunit C1): NADH dehydrogenase [ubiquinone] 1 subunit C1, mitochondrial
- NDUFS5 (NADH:ubiquinone oxidoreductase subunit S5): NADH dehydrogenase [ubiquinone] iron-sulfur protein 5
- COX7C (cytochrome c oxidase subunit 7C): Cytochrome c oxidase subunit 7C, mitochondrial
- NDUFS3 (NADH:ubiquinone oxidoreductase core subunit S3): NADH dehydrogenase [ubiquinone] iron-sulfur protein 3, mitochondrial
- UQCRQ (ubiquinol-cytochrome c reductase complex III subunit VII): Cytochrome b-c1 complex subunit 8
- UQCRB (ubiquinol-cytochrome c reductase binding protein): Cytochrome b-c1 complex subunit 7

Complex: Respiratory chain supercomplex (complex I, III, IV), mitochondrial, heart
The complete respiratory chain supercomplex consists of:1: complex I = NADH dehydrogenase, mitochondrial2: complex III = bc1-complex, mitochondrial3: complex IV = cytochrome c oxidase, mitochondrialStoichiometric association of complexes within the supercomplex:complex I = monomer,complex III = dimer,complex IV = monomer;PMID:16782043 predicts the following supercomplex model:complex I: monomercomplex II: dimercomplex IV: tetramerAdditionally the authors present a model for a higher supramolecular association of respirasomes into a "respiratory string".
Synonyms: Respirasome
Functions: hydrogen transport; respiratory electron transport chain; mitochondrial inner membrane; oxidative phosphorylation
